MNXR193245: [histone H3]-lysine(27) N-dimethyltransferase

Reaction: a [histone H3]-L-lysine-27 + 2 S-adenosyl-L-methionine = a [histone H3] N6,N6-dimethyl-L-lysine-27 + 2 S-adenosyl-L-homocysteine + 2 H(+)
Mass and charge balanced.
Compounds:
- a [histone H3]-L-lysine-27 (MNXM1089738; metacycM:Histone-H3-K27), C6H13N2O*2, charge 1, SMILES [*]N[C@@H](CCCC[NH3+])C([*])=O
- S-adenosyl-L-methionine (MNXM1363767; chebi:59789), C15H23N6O5S, charge 1, SMILES C[S+](CC[C@H]([NH3+])C(=O)[O-])C[C@H]1O[C@@H](N2C=NC3=C2N=CN=C3N)[C@H](O)[C@@H]1O
- a [histone H3] N6,N6-dimethyl-L-lysine-27 (MNXM1089740; metacycM:Histone-H3-K27m2), C8H17N2O*2, charge 1, SMILES [*]N[C@@H](CCCC[NH+](C)C)C([*])=O
- S-adenosyl-L-homocysteine (MNXM1102167; chebi:57856), C14H20N6O5S, charge 0, SMILES NC1=NC=NC2=C1N=CN2[C@@H]1O[C@H](CSCC[C@H]([NH3+])C(=O)[O-])[C@@H](O)[C@H]1O
- H(+) (MNXM1; mnx:PROTON), H, charge 1, SMILES [H+]
EC numbers: 2.1.1.371 ([histone H3]-lysine(27) N-dimethyltransferase)

The same reaction in each source database:
- MetaCyc RXN-21596: 2 S-adenosyl-L-methionine + a [histone H3]-L-lysine-27 => 2 S-adenosyl-L-homocysteine + a [histone H3] N6,N6-dimethyl-L-lysine-27 + 2 H+
